Organism: Homo sapiens

Steps:

Step 1. Some pathogenic BRCA1 mutants do not bind BARD1
The heterodimerization of BRCA1 and BARD1 is mediated by sequences encompassing the N-terminal RING domains of both proteins (Wu et al. 1996, Brzovic, Rajagopal et al. 2001, Brzovic, Meza et al. 2001, Morris et al. 2002). Cancer-predisposing mutations in the RING domain of BRCA1 frequently disrupt the formation of the BRCA1:BARD1 complex.
The following BRCA1 mutants identified in cancer patients or in families with the hereditary breast and ovarian cancer syndrome were functionally tested and shown to be unable to bind to BARD1:
BRCA1 M18T (Ransburgh et al. 2010)
BRCA1 C24R (Ransburgh et al. 2010)
BRCA1 C27A (Ransburgh et al. 2010)
BRCA1 T37R (Ransburgh et al. 2010)
BRCA1 C39Y (Ransburgh et al. 2010)
BRCA1 H41A (Ransburgh et al. 2010)
BRCA1 H41R (Ransburgh et al. 2010)
BRCA1 C44F (Ransburgh et al. 2010)
BRCA1 C47G (Ransburgh et al. 2010)
BRCA1 C61G (Wu et al. 1996, Ransburgh et al. 2010)
BRCA1 C64G (Wu et al. 1996, Ransburgh et al. 2010)
BRCA1 C64R (Caleca et al. 2014).
The following BRCA1 mutants were identified in cancer and predicted to be pathogenic. They are annotated as candidate mutants for BARD1 binding deficiency based on sequence similarity with the functionally characterized missense mutants (the same amino acid residue affected by a missense mutation as in a missense mutant shown to be unable to bind to BARD1) or based on the truncation of the RING domain due to frameshift mutations:
BRCA1 C24F
BRCA1 H41Q
BRCA1 C61Y
BRCA1 Q12Tfs*5
BRCA1 E23Afs*18
BRCA1 E23Rfs*18
BRCA1 E23Vfs*17
Failed reaction: it does not take place, and no products form. Normal inputs: BARD1 + BRCA1 mutants (BARD1 binding)
Compartment: nucleoplasm
Where:
  BRCA1 mutants (BARD1 binding) = any of BRCA1 M18T, BRCA1 C24R, BRCA1 C27A, BRCA1 T37R, BRCA1 C39Y, BRCA1 H41A, BRCA1 H41R, BRCA1 C44F, BRCA1 C47G, BRCA1 C61G, BRCA1 C64G, BRCA1 C64R, BRCA1 C24F, BRCA1 H41Q, BRCA1 C61Y, BRCA1 Q12Tfs*5, BRCA1 E23Afs*18, BRCA1 E23Rfs*18, BRCA1 E23Vfs*17
  BRCA1 Q12Tfs*5: with Replacement of residues 12 to 15 by TKCH
  BRCA1 E23Afs*18: with Replacement of residues 23 to 39 by AVSHLSGVDQGTCLHKV
  BRCA1 E23Rfs*18: with Replacement of residues 23 to 39 by RVSHLSGVDQGTCLHKV
  BRCA1 E23Vfs*17: with Replacement of residues 23 to 38 by VSHLSGVDQGTCLHKV
References, PMID: 8944023, 11526114, 11573085, 24516540, 20103620

Members (2): BARD1, BRCA1

These steps make up the pathway: Defective DNA double strand break response due to BRCA1 loss of function
Reactome R-HSA-9663199

Part of: Diseases of DNA Double-Strand Break Repair

Germline mutations in the BRCA1 or BRCA2 tumor suppressor genes are implicated in up to 10% of breast cancers overall and 40% of familial breast cancers. Carriers of either BRCA1 or BRCA2 germline mutation are predisposed to hereditary breast and ovarian cancer (the HBOC syndrome), which is inherited in an autosomal dominant manner. Besides early onset breast and ovarian cancer, HBOC patients also have a modestly increased risk of developing other tumor types, including pancreatic, stomach, laryngeal, fallopian tube, and prostate cancer. The BRCA1 gene encodes a large protein of 1863 amino acids, which contains a RING finger domain at the N-terminus and two BRCT repeats at the C-terminus. The RING domain is responsible for heterodimerization with BARD1, which increases stability of BRCA1 and activates its E3 ubiquitin ligase activity. BRCA1 plays an important role in homology-directed repair of DNA double-strand breaks (DSBs). Brca1-null knockout mice die early during embryonic development and cells depleted of BRCA1 show genomic instability (reviewed by Roy et al. 2011). Cancer mutations that affect the RING domain of BRCA1 frequently result in the inability of BRCA1 to bind to BARD1 and participate in DNA DSB response (Wu et al. 1996, Ransburgh et al. 2010). Some mutations in the RING domain of BRCA1 were shown to affect the ubiquitin ligase activity of BRCA1 (Brzovic et al. 2001), but it is uncertain if the ubiquitin ligase activity is essential for the tumor suppressor role of BRCA1 (Shakya et al. 2011).
References, PMID: 22034435, 8944023, 11526114, 22193408, 20103620